Organism: Mus musculus
Source: PhosphoSitePlus regulatory sites

Modified sites with a known effect (2):
- S14 phosphorylation: ELVVDFLsYKLSQKG | domain BH4 | function: molecular association, regulation; intracellular localization | process: apoptosis, induced; transcription, induced; signaling pathway regulation | protein binding: BIM (induced); IP3R1 (disrupted); BID (induced); BAX (disrupted) | note: induces nuclear localization of NFAT3 thus inducing NFAT signaling | PMID 24813943; 27218122; 37726310
- S73 phosphorylation: NGATGHSsSLDAREV | process: apoptosis, induced | note: perinuclear clustering of mitochondria | PMID 27239332

Protein: Bcl2l1 (BCL2-like 1)
Protein type: Apoptosis; Autophagy; Membrane protein, integral; Mitochondrial
UniProt: Q64373
